L-histidine biosynthesis in Brevibacillus brevis (strain 47 / JCM 6285 / NBRC 100599)

Class: Amino-acid biosynthesis

Sub-pathway: L-histidine from 5-phospho-alpha-D-ribose 1-diphosphate
Step 4 of 9: 1-(5-phosphoribosyl)-5-[(5-phosphoribosylamino)methylideneamino] imidazole-4-carboxamide isomerase, gene hisA (BBR47_52670), UniProt C0Z6P5, EC 5.3.1.16
  1-(5-phospho-beta-D-ribosyl)-5-[(5-phospho-beta-D-ribosylamino)methylideneamino]imidazole-4-carboxamide = 5-[(5-phospho-1-deoxy-D-ribulos-1-ylimino)methylamino]-1-(5-phospho-beta-D-ribosyl)imidazole-4-carboxamide [RHEA:15469]
  Location: Cytoplasm
  Evidence for the pathway: by sequence model
Step 5 of 9: Imidazole glycerol phosphate synthase subunit HisF, gene hisF (BBR47_52660), UniProt C0Z6P4, EC 4.3.2.10
  5-[(5-phospho-1-deoxy-D-ribulos-1-ylimino)methylamino]-1-(5-phospho-beta-D-ribosyl)imidazole-4-carboxamide + L-glutamine = D-erythro-1-(imidazol-4-yl)glycerol 3-phosphate + 5-amino-1-(5-phospho-beta-D-ribosyl)imidazole-4-carboxamide + L-glutamate + H(+) [RHEA:24793]
  Location: Cytoplasm
  Function: IGPS catalyzes the conversion of PRFAR and glutamine to IGP, AICAR and glutamate. The HisF subunit catalyzes the cyclization activity that produces IGP and AICAR from PRFAR using the ammonia provided by the HisH subunit.
  Evidence for the pathway: by sequence model
Step 7 of 9: Histidinol-phosphate aminotransferase, gene hisC (BBR47_24790), UniProt C0ZCE7, EC 2.6.1.9
  L-histidinol phosphate + 2-oxoglutarate = 3-(imidazol-4-yl)-2-oxopropyl phosphate + L-glutamate [RHEA:23744]
  Cofactors: pyridoxal 5'-phosphate
  Evidence for the pathway: by sequence model
